Arctigenin
KEGG compound C10545
Also called: (-)-Arctigenin

## Properties
  Formula: C21H24O6
  Exact mass: 372.1573
  Mol weight: 372.41

## Classification
  Phytochemical compounds > Phenylpropanoids > Lignans > Lignans
  Dietary phytochemicals [br08012.html] > Other phytochemicals

## Cross-references
  CAS: 7770-78-7
  PubChem: 12728
  KNApSAcK: C00000609
  PDB-CCD: EQC[PDBj]
  NIKKAJI: J16.086E
